Relations of Homo sapiens EIF4EBP1 in Comparative Toxicogenomics Database, through Pathway Commons
This database curates links between chemicals and genes. Its gene-to-gene pairs are inferred by rule, often only because both genes are linked to the same chemical, so the cited papers may not show a direct effect.

EIF4EBP1 controls expression of CCND1 [PMID 35048155].
EIF4EBP1 has its expression controlled by INS; NOG [PMID 27188386]; PDGFB.
EIF4EBP1 has its state changed by ABCB1 [PMID 15112361, 15611226]; AKR1B1 [PMID 9545260, 25451566, 25541468]; AKR1C3 [PMID 9545260, 21910479]; AKR7A2 [PMID 9545260, 21910479]; ALB [PMID 9545260, 11961005]; ALOX5 [PMID 9545260, 10698703]; AOC3 [PMID 9545260, 16081681]; APP [PMID 9545260, 12192006, 24276282]; AQP7 [PMID 11972053, 32406909]; AQP9 [PMID 11972053, 19341753, 32406909]; AS3MT [PMID 28537708, 32406909]; ATP7A [PMID 9545260, 29058724]; BDNF; CAT [PMID 7491977, 9545260, 9825118, 11297530, 11641398, 18930813 and 7 more]; CD40; CD40LG; CSF2 [PMID 9545260, 37871686]; CTSL [PMID 23968587, 32406909]; CYP1A1 [PMID 9545260, 25061110]; CYP1A2 [PMID 9545260, 19771169, 25061110, 36083301]; CYP2A6 [PMID 11376561, 15611226, 18212800, 30836163]; CYP2C19 [PMID 19771169, 36083301]; CYP2C9 [PMID 9545260, 25061110]; CYP2D6 [PMID 9545260, 19771169, 25061110, 36083301]; CYP2E1 [PMID 9545260, 25061110].
EIF4EBP1 has its state changed by CYP3A4 [PMID 9545260, 19771169, 25061110, 36083301]; CYP4A11 [PMID 9545260, 25061110]; CYP7A1 [PMID 28275691]; DCXR [PMID 9545260, 28595002]; ERBB2 [PMID 20453058]; FMR1 [PMID 9545260, 27385396]; GLRX3 [PMID 30661989]; GPX1 [PMID 8824885, 9545260]; GSTO1 [PMID 16930657, 32406909]; HTN3 [PMID 9545260, 18975018]; IAPP [PMID 9545260, 23793354]; IFNA1 [PMID 15611226, 16568373]; IFNA13 [PMID 15611226, 16568373]; IFNG [PMID 9545260, 15611226, 16568373, 24518246]; IGF1 [PMID 9545260, 22843358]; IL13 [PMID 9545260, 24518246]; IL1B [PMID 9545260, 10802230]; INS [PMID 9545260, 22031853]; KIT [PMID 16597595]; MTOR [PMID 9204908, 9465032, 10364159, 10872469, 10942774, 11297505 and 218 more]; NQO1 [PMID 9343371, 9545260, 15044633]; OGA; PIK3CA [PMID 20453058]; PKM [PMID 14673156, 20169165]; PNP [PMID 12928150, 19248796, 32406909].
EIF4EBP1 has its state changed by POR [PMID 9545260, 20561902, 21215309, 25061110, 27558805, 29058724]; PRDX1 [PMID 9545260, 30661989]; PRKCD [PMID 9545260, 25523949]; PRNP [PMID 9545260, 17112476]; PTEN [PMID 20453058, 21195169]; SIRT6 [PMID 9545260, 36356655]; SLC1A5 [PMID 33781819]; SLC22A1 [PMID 15611226, 24947867]; SLC45A4 [PMID 9545260, 29058724]; SLCO1A2 [PMID 15611226, 24947867]; SLCO1B1 [PMID 15611226, 16479312, 24947867, 32406909]; SLCO1B3 [PMID 15611226, 24947867]; SLCO2A1 [PMID 15611226, 24947867]; SLCO2B1 [PMID 15611226, 19285480, 19771169, 24947867]; SLCO5A1 [PMID 15611226, 24947867]; SNCA [PMID 9545260]; SOD1 [PMID 8824885, 9545260]; SOD2 [PMID 9545260, 10464329, 11297530, 12538496, 16162655, 16910777 and 5 more]; SORD [PMID 9545260, 32367058]; TNF [PMID 7534305, 9374527, 9545260, 10802230, 12723939, 19608869 and 2 more]; TNFSF10 [PMID 11750847, 15611226]; VEGFA [PMID 9545260, 31162603].
EIF4EBP1 is affected by 1-nitropyrene [PMID 19041380]; 17beta-estradiol [PMID 16033851]; 2-deoxy-D-glucose [PMID 23363784]; 3-chloropropane-1,2-diol [PMID 35149085]; 3-methyladenine [PMID 26804764, 35149085]; 4'-epidoxorubicin [PMID 35872041]; 4-(N-nitrosomethylamino)-1-(3-pyridyl)butan-1-one [PMID 12511591]; 5-fluorouracil [PMID 15611226]; 7-methyl-GTP; Amino Acids [PMID 28275691]; Arsenic [PMID 32802178]; Arsenic Trioxide [PMID 18048359, 25416439]; Bardoxolone methyl [PMID 35929395]; Copper [PMID 30911355]; Corynoxine B [PMID 30578841]; D-glucitol [PMID 9545260]; Dictamnine [PMID 30266538]; Dihydrotanshinone I [PMID 26282490]; FR900359 [PMID 37730182]; GSK690693 [PMID 22532600]; KU-55933 [PMID 20053781]; LY294002 [PMID 12569580, 12939469, 17148679, 18622747, 19478560, 26282490]; Lactic Acid [PMID 30851411]; N(alpha)-methyl-L-tryptophan [PMID 31054353]; N-acetyl-L-cysteine [PMID 30661989].
EIF4EBP1 is affected by N-methyl-4-phenylpyridinium [PMID 24810058, 28801915]; Nicotine [PMID 12511591, 30836163]; Resveratrol [PMID 15297429, 19928762, 20080969, 20332614, 23314035, 23363784 and 3 more]; Shikonin [PMID 28684144]; Temsirolimus [PMID 16033649, 21358348, 22532600]; Thiorphan [PMID 31054283]; U0126 [PMID 19478560]; acetaldehyde [PMID 16962100]; acetylsalicylic acid [PMID 23363784]; acrolein [PMID 32699268]; all-trans-retinoic acid [PMID 16140955, 17218384, 23724009, 33167477]; alpha-pinene [PMID 32699268]; amiodarone [PMID 19771169, 23912912]; antimycin A [PMID 33512557]; antroquinonol [PMID 19723512]; arecoline [PMID 30910432]; aristolochic acid A [PMID 33212167]; arsenite(3-) [PMID 32406909]; azoxystrobin [PMID 33512557]; benzo[a]pyrene [PMID 27901495, 32802178]; berberine [PMID 23363784]; betulin [PMID 32190974]; bicalutamide [PMID 21036700]; bisphenol A [PMID 21890461, 23222814, 25181051, 27296223, 27539358, 29275510 and 2 more]; bortezomib [PMID 21345073].
EIF4EBP1 is affected by cadmium dichloride [PMID 18021293, 21195169, 21544200, 21933187, 24111524, 24299490]; caffeine [PMID 21081844, 35688186]; calciol [PMID 23363784]; calyculin a [PMID 18790744]; cannabidiol [PMID 30096889]; carbamazepine [PMID 24752500, 25979313]; chelator [PMID 30911355]; cholesterol [PMID 28275691]; cisplatin [PMID 18058806, 19853261, 21358348]; cobalt dichloride [PMID 24386346]; copper(II) sulfate [PMID 19549813]; coumarin [PMID 35688186]; curcumin [PMID 18790744, 23222814, 34634291]; cyclophosphamide [PMID 16322899]; cyclosporin A [PMID 18172885, 19770486, 20106945, 21632981, 23830897, 25224403 and 2 more]; dactolisib [PMID 21372221, 22415236, 23151917, 25640480]; daunorubicin [PMID 21898527]; deguelin [PMID 19139008, 27255535, 33512557]; dexamethasone [PMID 29928335]; diclofenac [PMID 24752500]; digitoxin [PMID 34717917]; diosgenin [PMID 35149085]; dioxygen [PMID 28684144, 30266538, 34717917]; dorsomorphin [PMID 27188386]; doxorubicin [PMID 16322899].
EIF4EBP1 is affected by entinostat [PMID 26272509, 27188386]; enzyme inhibitor [PMID 23301498]; everolimus [PMID 16033851, 16856892, 16951235, 21372221, 28711525]; fenpyroximate [PMID 33512557]; formaldehyde [PMID 27664576]; frenolicin B [PMID 30661989]; glycidyl methacrylate [PMID 36641056]; gossypol [PMID 35872041]; hexadecanoic acid [PMID 28073184]; hydrogen peroxide [PMID 9545260, 12071973, 30661989]; hydroquinone [PMID 31256213]; imatinib methanesulfonate [PMID 19208803, 35182693]; ivermectin [PMID 32959892]; lamivudine [PMID 15784690]; letrozole [PMID 16033851]; maleate [PMID 21976531]; manganese(II) chloride [PMID 30578841]; melatonin [PMID 19054297]; metformin [PMID 22108913, 23363784]; methamphetamine [PMID 19054297]; methylarsonous acid [PMID 24625837]; methylmercury chloride [PMID 28001369]; microcystin-LR [PMID 26506538]; nickel atom [PMID 24768652, 25583101]; niclosamide [PMID 19771169, 28284560, 30258081].
EIF4EBP1 is affected by nicotinamide [PMID 19928762]; omipalisib [PMID 22733540]; ozone [PMID 32699268]; paracetamol [PMID 29067470]; perfluorobutyric acid [PMID 37806615]; perfluorononanoic acid [PMID 32588087]; perfluorooctanoic acid [PMID 37806615]; perhexiline [PMID 19771169]; phorbol 13-acetate 12-myristate [PMID 12781867]; phosphate [PMID 16763222]; picoxystrobin [PMID 33512557]; pioglitazone [PMID 26643070, 32589349]; platycodin D [PMID 26078792, 27897231, 28711525]; pomalidomide [PMID 29928335]; prothioconazole [PMID 35048155]; pyrimidifen [PMID 33512557]; quercetin [PMID 15611226]; ribavirin [PMID 29112301]; rigosertib [PMID 19198627]; rotenone [PMID 33512557]; rottlerin [PMID 19771169]; saponin [PMID 28088315]; selumetinib [PMID 22415236]; sirolimus [PMID 8971030, 11909977, 12939469, 15782132, 16255777, 16597595 and 20 more]; sodium arsenite [PMID 22869613, 33781819].
EIF4EBP1 is affected by sorafenib [PMID 16255777, 20054642, 21601561, 21858812, 23036488, 25416439]; stilbenoid [PMID 23059970]; sunitinib [PMID 22532600, 31533062]; tebufenpyrad [PMID 33512557]; teriflunomide [PMID 19174558]; testosterone [PMID 21036700]; thapsigargin [PMID 29453283]; thifluzamide [PMID 33512557]; thiophenes [PMID 16140955]; thioridazine [PMID 21035837]; trichloroethene [PMID 26018768]; trichostatin A [PMID 21345073, 24935251, 26272509, 27188386]; trovafloxacin [PMID 33609687]; tunicamycin [PMID 29453283, 36586010]; ursolic acid [PMID 24802810]; usnic acid [PMID 25078063]; valproic acid [PMID 19101580, 23179753, 24383497, 26272509, 27188386, 28001369 and 1 more]; vandetanib [PMID 23799852]; volatile organic compound [PMID 32699268]; wortmannin [PMID 12569580, 20936651, 32802178]; zidovudine [PMID 15784690].
EIF4EBP1 is in a complex with EIF4E [PMID 17097148]; G3BP1.